LYPLA1, lysophospholipase I (Macaca mulatta)
============================================

Lipid-related gene in the LIPID MAPS Proteome Database (LMP014334). Gene ID 693700. UniProt F6Z819.

Alternate names: acyl-protein thioesterase 1;
Map Location: chromosome:8
KEGG pathways: Glycerophospholipid metabolism
GO function: palmitoyl-(protein) hydrolase activity (IEA)
GO component: extracellular vesicular exosome (IEA)
Domains: Alpha/Beta hydrolase fold; Phospholipase/carboxylesterase/thioesterase